GNG2-RACK1-RAF1 complex
Homo sapiens, CORUM

Raf-1 is a serine-threonine protein kinase critically positioned in a cascade linking activated growth factor receptors with the nucleus and ultimatively regulating the mitogenic response.

Synonyms: GNG2-GNB2L1-RAF1 complex
Functions: protein serine/threonine kinase activity
Cell line: 293-T cells
Purification: anti tag coimmunoprecipitation; two hybrid
Reference: PMID 7782277

Subunits (3):
- GNG2 (G protein subunit gamma 2): Guanine nucleotide-binding protein G(I)/G(S)/G(O) subunit gamma-2
- RAF1 (Raf-1 proto-oncogene, serine/threonine kinase): RAF proto-oncogene serine/threonine-protein kinase
- RACK1 (receptor for activated C kinase 1): Small ribosomal subunit protein RACK1
